Ligand: DHEAS (made or released through Sult1e1)
Organism: Mus musculus

Receptors in cell-cell communication lists:
- Ppara (Peroxisome proliferator-activated receptor alpha): listed by CellChatDB v2; DHEAS signalling; non-protein signaling
- Ppard (Peroxisome proliferator-activated receptor delta): listed by CellChatDB v2; DHEAS signalling; non-protein signaling
- Pparg (Peroxisome proliferator-activated receptor gamma): listed by CellChatDB v2; DHEAS signalling; non-protein signaling